Galectin-3-Mediated Glial Crosstalk Drives Oligodendrocyte Differentiation and (Re)myelination.
Galectin-3-Mediated Glial Crosstalk Drives Oligodendrocyte Differentiation and (Re)myelination. Laura Thomas, et al. Front Cell Neurosci. 2018;12:297. PMC6143789, F1

(A) Extracellular space: Gal-3 either binds to the ECM compounds (laminin, hensin, elastin, collagen IV, tenascin-C and -R, and integrin) to modulate cell adhesion, or interacts with plasmatic membrane receptors by binding to carbohydrate moieties in an autocrine or paracrine fashion to form membrane lattices and trigger intracellular events. Intracellular space: within the cell, Gal-3 is found in both cytoplasm and nucleus, and its binding appears to be mediated by protein-protein interactions. In the cytoplasm, it plays an anti-apoptotic role (Bcl-2), and modulates signaling pathways (Akt and in Erk 1/2) to promote or inhibit cell growth, proliferation and differentiation. In the nucleus, Gal-3 is crucial for pre-mRNA splicing (spliceosome incorporation) and to promote or repress transcription. Internalization and secretion: Gal-3 enters the cell by non-clathrin-mediated endocytosis and goes through endosomal organelles to be later sorted elsewhere or degraded. Gal-3 is secreted via a non-classical pathway and apparently through exosomes. (B) Regulation: Gal-3 activity is regulated by MMP2 and MMP9 cleavage (Ala62 to Tyr63), generating a 22 kDa whole CRD peptide (high affinity for carbohydrates) and a 9 kDa N-terminal peptide (oligomerization capacity). Also, Gal-3 is phosphorylated in Tyr residues by c-Abl kinase to promote its own degradation in lysosomes in Ser residues by casein kinase I to reduce its carbohydrate binding capacity, and by GSK3-β to regulate the Wnt-β-catenin pathway.

Text mining of the figure suggests these Homo sapiens genes: AKT3, WNT8B, WNT7A, WNT7B, WNT8A, WNT4, AKT1, AKT2, WNT16, WNT6, WNT3A, CDR1, CHKA, MAPK3, MAPK1, GSK3B, WNT10B, WNT11, WNT2B, WNT1, WNT2, WNT3, CTNNB1, ABL1, WNT9A, WNT9B, WNT5A, WNT5B, WNT10A
